Reaction: Cyclohex-1-ene-1-carboxyl-CoA + Ferricenium hexafluorophosphate <-> S-1,5-Cyclohexadiene-1-carboxylate coenzymeA + Ferrocene + Hexafluorophosphate (SABIO-RK)

Syntrophus aciditrophicus: cyclohex-1-ene-1-carbonyl-CoA dehydrogenase (EC 1.3.8.10), SYNAS_02220 (Q2LQN9). Source: Cyclohexanecarboxyl-coenzyme A (CoA) and cyclohex-1-ene-1-carboxyl-CoA dehydrogenases, two enzymes involved in the fermentation of benzoate and crotonate in Syntrophus aciditrophicus (PMID 23667239).
  Cyclohex-1-ene-1-carboxyl-CoA + Ferricenium hexafluorophosphate => Ferrocene + S-1,5-Cyclohexadiene-1-carboxylate coenzymeA + Hexafluorophosphate; cofactor FAD; recombinant; pH 7, 30 °C; concentration(unknown compound) 0.002 to 0.02 mg/ml, concentration(Ferricenium hexafluorophosphate) 0.0002 M, concentration(Cyclohex-1-ene-1-carboxyl-CoA) 1.5e-05 to 0.0004 M, Km(Cyclohex-1-ene-1-carboxyl-CoA) 0 to 5e-06 M